# NOTCH2
Type: protein
Organism: Homo sapiens
Identifier: Q04721
Protein name: Neurogenic locus notch homolog protein 2

Targets:
NOTCH2 down-regulates TCF3 by binding. PMID 9528794
NOTCH2 down-regulates the activity of TRAF6 by binding. PMID 31699119
NOTCH2 increases the expression of HES1 by transcriptional regulation (indirect). PMID 31801970
NOTCH2 increases the expression of NfKb-p65/p50 (complex) by transcriptional regulation (indirect). PMID 31801970